Kinetic measurements of one enzymatic reaction
Arabidopsis thaliana: phosphatidylinositol-3,4,5-trisphosphate 5-phosphatase (EC 3.1.3.86), IP5P14 (Q9SKB7). Source: Molecular and biochemical characterization of three WD-repeat-domain-containing inositol polyphosphate 5-phosphatases in Arabidopsis thaliana (PMID 15574849).
  - forward direction; cofactor Mg2+; rate law Michaelis-Menten; recombinant; 30 °C; Km(Phosphatidylinositol-3,4,5-trisphosphate) 0.000211 M, concentration(Mg2+) 0.0015 M, concentration(Phosphatidylinositol-3,4,5-trisphosphate) 0 to 0.0004 M, Vmax 3.917e-06 mol s^-1 g^-1

Reaction: H2O + Phosphatidylinositol-3,4,5-trisphosphate <-> Phosphate + 1-Phosphatidyl-1D-myo-inositol 3,4-bisphosphate (SABIO-RK)